microRNA 488
KEGG ortholog K17188
Symbol: MIR488

Functional classification:
KEGG Orthology (KO) > Brite Hierarchies > Protein families: signaling and cellular processes > Exosome
KEGG Orthology (KO) > Brite Hierarchies > RNA family > Non-coding RNAs
Exosome > Exosomal RNA > Exosomal RNA of lung cancer cells
Non-coding RNAs > Other eukaryotic RNA > Micro RNA

Genes in model organisms:
Homo sapiens (human): MIR488
Mus musculus (house mouse): Mir488
Rattus norvegicus (rat): Mir488

References:
Muinos-Gimeno M et al. Human microRNAs miR-22, miR-138-2, miR-148a, and miR-488 are associated with panic disorder and regulate several anxiety candidate genes and related pathways. Biol Psychiatry 69:526-33 (2011) doi:10.1016/j.biopsych.2010.10.010
